HOXC9: pathway-derived functional interactions
Reactome functional interaction network. Organism: Homo sapiens.

HOXC9 is acted on by [expression control] CTBP2, USF1.